Citric Acid Cycle in Escherichia coli BL21(DE3)
Subsystem of iB21_1397, a genome-scale metabolic model of Escherichia coli BL21(DE3). It holds 14 reactions and 21 genes.

1. Fumarase (FUM), EC 4.2.1.2
   Fumarate + H2O <=> L-Malate  (cytosol)
   Genes: fumA or fumC

2. Malate oxidase (MOX), EC 1.1.5.4
   L-Malate + O2 <=> Hydrogen peroxide + Oxaloacetate  (cytosol)

3. Citrate synthase (CS), EC 2.3.3.16, 2.3.3.1, 2.3.3.3
   Acetyl-CoA + H2O + Oxaloacetate => Citrate + Coenzyme A + H+  (cytosol)
   Genes: gltA

4. Aconitase (half-reaction A, Citrate hydro-lyase) (ACONTa), EC 4.2.1.3
   Citrate <=> Cis-Aconitate + H2O  (cytosol)
   Genes: acnB or acnA

5. Aconitase (half-reaction B, Isocitrate hydro-lyase) (ACONTb), EC 4.2.1.3
   Cis-Aconitate + H2O <=> Isocitrate  (cytosol)
   Genes: acnB or acnA

6. Isocitrate dehydrogenase (NADP) (ICDHyr), EC 1.1.1.42
   Isocitrate + Nicotinamide adenine dinucleotide phosphate <=> 2-Oxoglutarate + CO2 + Nicotinamide adenine dinucleotide phosphate - reduced  (cytosol)
   Genes: icd

7. 2-Oxogluterate dehydrogenase (AKGDH), EC 1.2.1.52, 2.3.1.61, 1.8.1.4, 1.2.4.2
   2-Oxoglutarate + Coenzyme A + Nicotinamide adenine dinucleotide => CO2 + Nicotinamide adenine dinucleotide - reduced + Succinyl-CoA  (cytosol)
   Genes: lpd and sucA and sucB

8. Succinyl-CoA synthetase (ADP-forming) (SUCOAS), EC 6.2.1.5
   ATP + Coenzyme A + Succinate <=> ADP + Phosphate + Succinyl-CoA  (cytosol)
   Genes: sucC and sucD

9. Citrate lyase (CITL), EC 4.1.3.6
   Citrate => Acetate + Oxaloacetate  (cytosol)
   Genes: (citF and citE and citD) and citX

10. Malate dehydrogenase (MDH), EC 1.1.1.37, 1.1.1.299
   L-Malate + Nicotinamide adenine dinucleotide <=> H+ + Nicotinamide adenine dinucleotide - reduced + Oxaloacetate  (cytosol)
   Genes: mdh

11. Malate dehydrogenase (ubiquinone 8 as acceptor) (MDH2)
   L-Malate + Ubiquinone-8 => Oxaloacetate + Ubiquinol-8  (cytosol)
   Genes: mqo

12. Malate dehydrogenase (menaquinone 8 as acceptor) (MDH3)
   L-Malate + Menaquinone 8 => Menaquinol 8 + Oxaloacetate  (cytosol)
   Genes: mqo

13. Fumarate reductase (FRD2)
   Fumarate + Menaquinol 8 => Menaquinone 8 + Succinate  (cytosol)
   Genes: frdD and frdC and frdB and frdA

14. Fumarate reductase (FRD3), EC 1.3.99.1
   2-Demethylmenaquinol 8 + Fumarate => 2-Demethylmenaquinone 8 + Succinate  (cytosol)
   Genes: frdD and frdC and frdB and frdA